Source: MetaCyc pathway diagram

Processes:
1. O2 + NADH + 2,2'-dihydroxybiphenyl + H+ => NAD+ + H2O + 2,2',3-trihydroxybiphenyl
   catalysed by: HbpA
2. H+ + O2 + NADH + 2,2',3-trihydroxybiphenyl => 2,2',3,3'-tetrahydroxybiphenyl + NAD+ + H2O
   catalysed by: HbpA
3. O2 + 2,2',3,3'-tetrahydroxybiphenyl => (2Z,2E)-2-hydroxy-6-oxo-6-(2,3-dihydroxyphenyl)-hexa-2,4-dienoate + H+
   catalysed by: HbpC
4. (2Z,2E)-2-hydroxy-6-oxo-6-(2,3-dihydroxyphenyl)-hexa-2,4-dienoate + H2O => (2Z)-2-hydroxypenta-2,4-dienoate + H+ + 2,3-dihydroxybenzoate
   catalysed by: HbpD
5. 2 H+ + O2 + 2,3-dihydroxybenzoate + NADH => H2O + NAD+ + pyrogallol + CO2
   catalysed by: salicylate monooxygenase
6. pyrogallol + O2 => 2 H+ + (2Z,4E)-2-hydroxyhexa-2,4-dienedioate
   catalysed by: pyrogallol dioxygenase / catechol dioxygenase
7. (2Z,4E)-2-hydroxyhexa-2,4-dienedioate <=> (3E)-2-oxohex-3-enedioate
   catalysed by: XylH; CnbG; PraC; 4-oxalocrotonate tautomerase (inhibited by 2-oxovalerate, oxaloacetate, Mg2+, tiron, Zn2+, Mn2+, Ca2+, p-chloromercuribenzoate, K+, iodoacetate, 2-oxopent-4-enoate)
8. (3E)-2-oxohex-3-enedioate + H+ => CO2 + (2Z)-2-hydroxypenta-2,4-dienoate
   catalysed by: AmnE (needs or is activated by Mg2+, Mn2+) (inhibited by Fe3+, Fe2+, Ag+, Cu2+); CnbF; PraD; XylI; 2-oxo-3-hexenedioate decarboxylase (needs or is activated by Mg2+) (inhibited by tiron, Co2+, Fe2+, ferricyanide, N-ethylmaleimide, iodoacetate, p-chloromercuribenzoate, Mn2+); NbaG
9. O2 + 2,2',3-trihydroxybiphenyl => H+ + (2Z,2E)-2-hydroxy-6-oxo-6-(2-hydroxyphenyl)-hexa-2,4-dienoate
   catalysed by: HbpC; DbfB
10. H2O + (2Z,2E)-2-hydroxy-6-oxo-6-(2-hydroxyphenyl)-hexa-2,4-dienoate => salicylate + (2Z)-2-hydroxypenta-2,4-dienoate + H+
   catalysed by: HbpD; 2-hydroxy-6-oxo-6-phenyl-2,4-hexadienoic acid hydrolase (H2 subunit of 2-hydroxy-6-oxo-6-phenyl-2,4-hexadienoic acid hydrolase, H1 subunit of 2-hydroxy-6-oxo-6-phenyl-2,4-hexadienoic acid hydrolase)

This is the pathway 2,2'-dihydroxybiphenyl degradation

Identifier: PWY-7009
